# Darglitazone sodium (USAN)
KEGG drug D03653

## Properties
- Formula: C23H19N2O4S. Na
- Exact mass: 442.0963
- Mol weight: 442.46

## Efficacy
- Hypoglycemic, Peroxisome proliferator-activated receptor (PPAR) gamma agonist

## Targets
- NR1C3 (PPARG)

## Class
- Antidiabetic agent
- DG01685  Insulin sensitizer
- DG01795  PPAR gamma agonist
- DG01683  Thiazolidinedione type PPAR agonist
- DG02044  Hypoglycemic agent
- DG01683  Thiazolidinedione type PPAR agonist

## Classification
- Drug groups > Antidiabetic agent > DG01685  Insulin sensitizer > DG01795  PPAR gamma agonist > DG01683  Thiazolidinedione type PPAR agonist
- Drug groups > Antidiabetic agent > DG02044  Hypoglycemic agent > DG01683  Thiazolidinedione type PPAR agonist
- Target-based classification of drugs > Nuclear receptors > Thyroid hormone like receptors > Peroxisome proliferator-activated receptor (PPAR) > NR1C3 (PPARG)

## Comment
- Thiazolidinedione derivative

## Cross-references
- CAS: 149904-87-0
- PubChem: 47205881
- LigandBox: D03653
